RHEA:24064: porphobilinogen synthase

Enzyme classification: EC 4.2.1.24, porphobilinogen synthase
Equation: 2 5-aminolevulinate = porphobilinogen + 2 H2O + H(+)
Left side:
- 2 x 5-aminolevulinate [5-ammoniolevulinate]: CHEBI:356416; formula C5H9NO3, charge 0; SMILES [NH3+]CC(=O)CCC(=O)[O-]
Right side:
- porphobilinogen [porphobilinogen(1−)]: CHEBI:58126; formula C10H13N2O4, charge -1; SMILES [NH3+]Cc1[nH]cc(CCC(=O)[O-])c1CC(=O)[O-]
- H(+) [hydron]: CHEBI:15378; formula H, charge 1; SMILES [H+]
- 2 x H2O [water]: CHEBI:15377; formula H2O, charge 0; SMILES O
Reaction SMILES (left to right): [NH3+]CC(=O)CCC(=O)[O-].[NH3+]CC(=O)CCC(=O)[O-]>>[NH3+]CC1=C(CC(=O)[O-])C(CCC(=O)[O-])=CN1.[H]O[H].[H]O[H].[H+]
Status: approved, chemically balanced.
Gene Ontology function: GO:0004655 porphobilinogen synthase activity
Cross-references: M-CSA M0230; EcoCyc PORPHOBILSYNTH-RXN; MetaCyc PORPHOBILSYNTH-RXN; Reactome R-HSA-189439.4; KEGG R00036

Enzymes curated in Swiss-Prot (58 proteins, 57 organisms):
- Bradyrhizobium diazoefficiens (strain JCM 10833 / BCRC 13528 / IAM 13628 / NBRC 14792 / USDA 110): hemB, Delta-aminolevulinic acid dehydratase (P45622; experimental; PMID:8226669)
- Candida glabrata (strain ATCC 2001 / BCRC 20586 / JCM 3761 / NBRC 0622 / NRRL Y-65 / CBS 138) (Yeast) (Nakaseomyces glabratus): HEM2, Delta-aminolevulinic acid dehydratase (O42768; experimental; PMID:9654753)
- Homo sapiens (Human): ALAD, Delta-aminolevulinic acid dehydratase (P13716; experimental; PMID:11032836, PMID:12897770, PMID:19812033)
- Pisum sativum (Garden pea) (Lathyrus oleraceus): HEMB, Delta-aminolevulinic acid dehydratase, chloroplastic (P30124; experimental; PMID:10913315)
- Pseudomonas aeruginosa (strain ATCC 15692 / DSM 22644 / CIP 104116 / JCM 14847 / LMG 12228 / 1C / PRS 101 / PAO1): hemB, Delta-aminolevulinic acid dehydratase (Q59643; experimental; PMID:16819823)
- Rhodobacter capsulatus (Rhodopseudomonas capsulata): hemB, Delta-aminolevulinic acid dehydratase (P42504; experimental; PMID:15555082)
- Aquifex aeolicus (strain VF5): hemB, Delta-aminolevulinic acid dehydratase (O67876)
- Arabidopsis thaliana (Mouse-ear cress): HEMB2, Probable delta-aminolevulinic acid dehydratase 2, chloroplastic (Q94LA4); HEMB1, Delta-aminolevulinic acid dehydratase 1, chloroplastic (Q9SFH9)
- Archaeoglobus fulgidus (strain ATCC 49558 / DSM 4304 / JCM 9628 / NBRC 100126 / VC-16): hemB, Delta-aminolevulinic acid dehydratase (O28305)
- Bacillus subtilis (strain 168): hemB, Delta-aminolevulinic acid dehydratase (P30950)
- Bos taurus (Bovine): ALAD, Delta-aminolevulinic acid dehydratase (Q58DK5; by similarity)
- Chlamydia muridarum (strain MoPn / Nigg): hemB, Delta-aminolevulinic acid dehydratase (Q9PLU4)
- Chlamydia pneumoniae (Chlamydophila pneumoniae): hemB, Delta-aminolevulinic acid dehydratase (Q9Z7G1)
- Chlamydia trachomatis serovar D (strain ATCC VR-885 / DSM 19411 / UW-3/Cx): hemB, Delta-aminolevulinic acid dehydratase (O84638)
- Chlamydomonas reinhardtii (Chlamydomonas smithii): HEMB, Delta-aminolevulinic acid dehydratase, chloroplastic (Q42682)
- Chlorobaculum parvum (strain DSM 263 / NCIMB 8327) (Chlorobium vibrioforme subsp. thiosulfatophilum): hemB, Delta-aminolevulinic acid dehydratase (Q59334)
- Chlorobaculum tepidum (strain ATCC 49652 / DSM 12025 / NBRC 103806 / TLS) (Chlorobium tepidum): hemB, Delta-aminolevulinic acid dehydratase (Q8KCJ0)
- Dictyostelium discoideum (Social amoeba): alad, Delta-aminolevulinic acid dehydratase (Q55E06)
- Eremothecium gossypii (strain ATCC 10895 / CBS 109.51 / FGSC 9923 / NRRL Y-1056) (Yeast) (Ashbya gossypii): HEM2, Delta-aminolevulinic acid dehydratase (Q750E0)
- Escherichia coli (strain K12): hemB, Delta-aminolevulinic acid dehydratase (P0ACB2; curator inference; PMID:8439296)
- Glycine max (Soybean) (Glycine hispida): HEMB, Delta-aminolevulinic acid dehydratase, chloroplastic (P43210)
- Halalkalibacterium halodurans (strain ATCC BAA-125 / DSM 18197 / FERM 7344 / JCM 9153 / C-125) (Bacillus halodurans): hemB, Delta-aminolevulinic acid dehydratase (Q9K8G2)
- Helicobacter pylori (strain ATCC 700392 / 26695) (Campylobacter pylori): hemB, Delta-aminolevulinic acid dehydratase (P56074)
- Helicobacter pylori (strain J99 / ATCC 700824) (Campylobacter pylori J99): hemB, Delta-aminolevulinic acid dehydratase (Q9ZMR8)
- Hordeum vulgare (Barley): HEMB, Delta-aminolevulinic acid dehydratase, chloroplastic (Q42836)
- Macaca fascicularis (Crab-eating macaque) (Cynomolgus monkey): ALAD, Delta-aminolevulinic acid dehydratase (Q60HH9; by similarity)
- Methanocaldococcus jannaschii (strain ATCC 43067 / DSM 2661 / JAL-1 / JCM 10045 / NBRC 100440) (Methanococcus jannaschii): hemB, Delta-aminolevulinic acid dehydratase (Q60178)
- Methanothermobacter thermautotrophicus (strain ATCC 29096 / DSM 1053 / JCM 10044 / NBRC 100330 / Delta H) (Methanobacterium thermoautotrophicum): hemB, Delta-aminolevulinic acid dehydratase (O26839)
- Methanothermus sociabilis: hemB, Delta-aminolevulinic acid dehydratase (Q02250)
- Mus musculus (Mouse): Alad, Delta-aminolevulinic acid dehydratase (P10518; by similarity)
- Mycobacterium leprae (strain TN): hemB, Delta-aminolevulinic acid dehydratase (P46723)
- Mycobacterium tuberculosis (strain ATCC 25618 / H37Rv): hemB, Delta-aminolevulinic acid dehydratase (P9WMP5)
- Mycobacterium tuberculosis (strain CDC 1551 / Oshkosh): hemB, Delta-aminolevulinic acid dehydratase (P9WMP4)
- Oryza sativa subsp. japonica (Rice): HEMB, Delta-aminolevulinic acid dehydratase, chloroplastic (Q5Z8V9)
- Physcomitrium patens (Spreading-leaved earth moss) (Physcomitrella patens): HEMB, Delta-aminolevulinic acid dehydratase, chloroplastic (Q43058)
- Pongo abelii (Sumatran orangutan) (Pongo pygmaeus abelii): ALAD, Delta-aminolevulinic acid dehydratase (Q5R971; by similarity)
- Propionibacterium freudenreichii subsp. freudenreichii: hemB, Delta-aminolevulinic acid dehydratase (P77923)
- Rattus norvegicus (Rat): Alad, Delta-aminolevulinic acid dehydratase (P06214; by similarity)
- Ruminiclostridium josui (Clostridium josui): hemB, Delta-aminolevulinic acid dehydratase (Q59295)
- Saccharomyces cerevisiae (strain ATCC 204508 / S288c) (Baker's yeast): HEM2, Delta-aminolevulinic acid dehydratase (P05373)
- Schizosaccharomyces pombe (strain 972 / ATCC 24843) (Fission yeast): hem2, Delta-aminolevulinic acid dehydratase (P78974)
- Selaginella martensii (Martens's spikemoss): HEMB, Delta-aminolevulinic acid dehydratase, chloroplastic (P45623)
- Shigella flexneri: hemB, Delta-aminolevulinic acid dehydratase (P0ACB3)
- Spinacia oleracea (Spinach): HEMB, Delta-aminolevulinic acid dehydratase, chloroplastic (P24493)
- Staphylococcus aureus: hemB, Delta-aminolevulinic acid dehydratase (P0C1R9)
- Staphylococcus aureus (strain COL): hemB, Delta-aminolevulinic acid dehydratase (Q5HFA4)
- Staphylococcus aureus (strain MRSA252): hemB, Delta-aminolevulinic acid dehydratase (Q6GG37)
- Staphylococcus aureus (strain MSSA476): hemB, Delta-aminolevulinic acid dehydratase (Q6G8Q7)
- Staphylococcus aureus (strain MW2): hemB, Delta-aminolevulinic acid dehydratase (P64335)
- Staphylococcus aureus (strain Mu50 / ATCC 700699): hemB, Delta-aminolevulinic acid dehydratase (P64333)
- Staphylococcus aureus (strain N315): hemB, Delta-aminolevulinic acid dehydratase (P64334)
- Staphylococcus aureus (strain NCTC 8325 / PS 47): hemB, Delta-aminolevulinic acid dehydratase (Q2FXR3)
- Staphylococcus epidermidis (strain ATCC 12228 / FDA PCI 1200): hemB, Delta-aminolevulinic acid dehydratase (Q8CNZ0)
- Staphylococcus epidermidis (strain ATCC 35984 / DSM 28319 / BCRC 17069 / CCUG 31568 / BM 3577 / RP62A): hemB, Delta-aminolevulinic acid dehydratase (Q5HNN5)
- Streptomyces coelicolor (strain ATCC BAA-471 / A3(2) / M145): hemB, Delta-aminolevulinic acid dehydratase (P54919)
- Synechococcus elongatus (strain ATCC 33912 / PCC 7942 / FACHB-805) (Anacystis nidulans R2): hemB, Delta-aminolevulinic acid dehydratase (P43087)
- Synechocystis sp. (strain ATCC 27184 / PCC 6803 / Kazusa): hemB, Delta-aminolevulinic acid dehydratase (P77969)

Literature: PMID:15555082, PMID:8226669, PMID:22037356, PMID:11032836, PMID:9644976, PMID:10913315, PMID:16819823, PMID:22974111, PMID:7819203
